MNXR206388: reaction in the MetaNetX namespace

Reaction: PA(0:0/18:0) + H(+) + octadecanoate = 3-(Phosphonooxy)-1,2-propanediyl dioctadecanoate + H2O
Mass and charge balanced.

The same reaction in each source database:
- VMH PLIPA1A180: Water + 1,2-dioctadecanoyl-sn-glycerol 3-phosphate => octadecanoate (n-C18:0) + 2-octadecanoyl-sn-glycerol 3-phosphate
